nitrate reductase gamma subunit
KEGG ortholog K00374
Symbol: narI, narV
EC: 1.7.5.1, 1.7.99.-

[Reactions catalysed]
* Nitrite + Acceptor + H2O <=> Nitrate + Reduced acceptor (R00798)
* 2 Ferricytochrome c + Nitrite + H2O <=> Nitrate + 2 Ferrocytochrome c + 2 H+ (R01106)
* Nitrate + Hydroquinone <=> Nitrite + Quinone + H2O (R09497)

[Pathways]
* Nitrogen metabolism (map00910)
* Metabolic pathways (map01100)
* Microbial metabolism in diverse environments (map01120)
* Nitrogen cycle (map01310)
* Two-component system (map02020)

[Modules]
* Denitrification, nitrate => nitrogen (M00529)
* Dissimilatory nitrate reduction, nitrate => ammonia (M00530)

[Functional classification]
* KEGG Orthology (KO) > Brite Hierarchies > Protein families: signaling and cellular processes > Transporters
* Enzymes > 1. Oxidoreductases > 1.7  Acting on other nitrogenous compounds as donors > 1.7.5  With a quinone or similar compound as acceptor > 1.7.5.1  nitrate reductase (quinone)
* Transporters > Other transporters > Transmembrane electron carriers

[Genes in model organisms]
* Escherichia coli K-12 MG1655: narI, narV
* Bacillus subtilis subsp. subtilis 168: narI
* Mycobacterium tuberculosis H37Rv: narI
* Pseudomonas aeruginosa PAO1: narI

[Cross-references]
* COG: COG2181
* GO: 0008940
* TC: 5.A.3.1

[References]
* Sodergren EJ and DeMoss JA. narI region of the Escherichia coli nitrate reductase (nar) operon contains two genes. J Bacteriol 170:1721-9 (1988) PMID:2832376
* Blasco F et al. Nitrate reductases of Escherichia coli: sequence of the second nitrate reductase and comparison with that encoded by the narGHJI operon. Mol Gen Genet 222:104-11 (1990) PMID:2233673
* Sohaskey CD and Wayne LG. Role of narK2X and narGHJI in hypoxic upregulation of nitrate reduction by Mycobacterium tuberculosis. J Bacteriol 185:7247-56 (2003) doi:10.1128/JB.185.24.7247-7256.2003
